MNXR181758: aldehyde dehydrogenase [NAD(P)+]

Reaction: decanoate + NADH = Phellandral + NAD(+) + H2O
Not balanced or not checked.
EC numbers: 1.2.1.5 (aldehyde dehydrogenase [NAD(P)(+)])

The same reaction in each source database:
- ModelSEED rxn36441 (aldehyde dehydrogenase [NAD(P)+]; ALDEHYDE-DEHYDROGENASE-NADORNOP+-RXN.c.metaexp.CPD-12467_CPD-3617_NAD_NADH; ALDH; aldehyde:NAD(P)+ oxidoreductase): H2O + NAD + 2 H+ + 4-isopropylcyclohexenecarbaldehyde = NADH + Decanoate
